# magnesium-dependent phosphatase 1
KEGG ortholog K17619
Symbol: MDP1
EC: 3.1.3.48, 3.1.3.-

[Functional classification]
KEGG Orthology (KO) > Brite Hierarchies > Protein families: metabolism > Protein phosphatases and associated proteins
Enzymes > 3. Hydrolases > 3.1  Acting on ester bonds > 3.1.3  Phosphoric-monoester hydrolases > 3.1.3.48  protein-tyrosine-phosphatase
Protein phosphatases and associated proteins > HAD phosphatases > MDP-1

[Genes in model organisms]
Homo sapiens (human): NEDD8-MDP1, MDP1
Mus musculus (house mouse): Mdp1
Saccharomyces cerevisiae (budding yeast): YER134C
Arabidopsis thaliana (thale cress): AT2G14110
Rattus norvegicus (rat): Mdp1
Danio rerio (zebrafish): mdp1
Schizosaccharomyces pombe (fission yeast): SPOM_SPBP8B7.31
Oryza sativa japonica (Japanese rice): 4334038, 4334039, 4350407

[Cross-references]
GO: 0004725

[References]
Selengut JD and Levine RL. MDP-1: A novel eukaryotic magnesium-dependent phosphatase. Biochemistry 39:8315-24 (2000) PMID:10889041
